Reaction: beta-cellobiose (MNXM726890) [side 1] = beta-cellobiose (MNXM726890) [side 2]
Mass and charge balanced. Transport between compartments.
Compounds:
- beta-cellobiose (MNXM726890; chebi:36217), C12H22O11, charge 0, SMILES OC[C@H]1O[C@@H](O[C@H]2[C@H](O)[C@@H](O)[C@H](O)O[C@@H]2CO)[C@H](O)[C@@H](O)[C@@H]1O

The same reaction in each source database:
- ModelSEED: beta-Cellobiose [outside] = beta-Cellobiose [inside]
- VMH: cellobiose [extracellular] => cellobiose [periplasm]
- VMH: Cellulose, chain length 500 glc_D assumed, DOI: 10.1002/anie.200460587 [extracellular] => Cellulose, chain length 500 glc_D assumed, DOI: 10.1002/anie.200460587 [periplasm]

Names: TRANS-RXNAVI-26433.ce.brachyexp.CELLOBIOSE_CELLOBIOSE

Source identifiers: ModelSEED rxn29377, VMH CELLBtex, VMH CELLULtex
MetaNetX MNXR178713
